SUPT3H: pathway-derived functional interactions
Reactome functional interaction network. Organism: Homo sapiens.

SUPT3H is acted on by [expression control] ELF1.
SUPT3H is functionally linked, without direction, to [same complex, shared input] KAT2A, MAX, MYC, SUPT7L, TAF10, TAF12, TAF9, TRRAP.
SUPT3H is functionally linked, without direction, to [same complex] ATXN7, ATXN7L3, ENY2, SAP130, SGF29, SUPT20H, TADA1, TADA2B, TADA3, TAF5L, TAF6L, USP22.
SUPT3H is functionally linked, without direction, to [same reaction] CREBBP, EP300.